PTGS1 (Homo sapiens): relations recorded in HumanCyc
The pairs below are inferred automatically from reactions and complexes. Any citations are for those, not for the pair itself.

PTGS1 catalyses a step that follows the step catalysed by ACOX2 [PMID 1907252, 8387517]; AKR1D1 [PMID 1907252]; AOX1 [PMID 1907252]; BZW1 [PMID 1907252]; CHDH [PMID 1907252, 23906661]; COX15 [PMID 1907252, 12474143]; D2HGDH [PMID 1907252, 15070399]; FAAH [PMID 1907252, 9122178, 9822713]; FAAH2 [PMID 1907252, 17015445]; GTPBP3 [PMID 1907252, 12011058, 12370316]; HAO1 [PMID 1907252]; L2HGDH [PMID 1907252]; MTO1 [PMID 1907252, 12011058, 12370316]; RETSAT [PMID 1907252].
PTGS1 catalyses a step that precedes the step catalysed by ACOX2 [PMID 1907252, 8387517]; AKR1D1 [PMID 1907252]; AOX1 [PMID 1907252]; BZW1 [PMID 1907252]; CHDH [PMID 1907252, 23906661]; COX15 [PMID 1907252, 12474143]; D2HGDH [PMID 1907252, 15070399]; GTPBP3 [PMID 1907252, 12011058, 12370316]; HAO1 [PMID 1907252]; L2HGDH [PMID 1907252]; MTO1 [PMID 1907252, 12011058, 12370316]; RETSAT [PMID 1907252].